# MeIQ
KEGG compound C19254
Also called: 2-Amino-3,4-dimethylimidazo[4,5-f]quinoline

[Properties]
- Formula: C12H12N4
- Exact mass: 212.1062
- Mol weight: 212.2505

[Cross-references]
- CAS: 77094-11-2
- PubChem: 124489926
- ChEBI: 82338
